Modelling the Action Potential of Mouse Ventricular Myocytes (CellML model)

Publication: PMID 15142845

Version 04 was created by Penny Noble from Oxford University and is known to read in COR and PCEnv. This model represents the APICAL variant as described in Bondarenko et al.'s 2004 paper. Version 05 was created (14/06/07) by James Lawson (ABI) and now contains a stimulus protocol component which allows simulation of a train of action potentials.
Mathematical models, which describe cardiac action potentials, have been a valuable tool in enhancing our understanding of the molecular mechanisms which underlie the physiological processes. The earliest cardiac models were based on the pioneering work of Hodgkin and Huxley, who in 1952 published a mathematical model which described the Na+ and K+ currents in the giant squid axon (for more details, please see The Hodgkin-Huxley Squid Axon Model, 1952). Over time, advances in experimental techniques have allowed more detailed physiological data to be produced. In turn this has been used to build more biologically realistic, detailed mathematical models which include more complex ionic currents and fluxes.
A diverse array of models have been developed in order to address the wide range of action potential behaviours observed in different species and regions of the heart. These include:
Ventricular Myocytes
Atrial Myocytes
Purkinje Fibres
Pacemaker Cells
Rabbit
Guinea-pig
Bullfrog
Human
Variation in the shape and duration of the action potential is often due to differences in species and the region of the heart - as opposed to the size of the heart per se. There is a great diversity in the anatomical and electrophysiological features of myocytes from different species, such as the transverse tubules, Ca2+ handling systems, and the specific properties of the ionic currents.
In the Bondarenko et al. 2004 publication described here, the authors develop a computer model of the mouse ventricular action potential (see below). The model includes parameters for both the apex and the septum regions of the heart (the apex parameters have been substituted into the CellML version of the model described in ), and this helps to illustrate how there are regional differences in myocyte repolarisation in the mouse heart. The model is based on recent experimental data from adult mice experiments. The model contains transmembrane pumps, currents and exchangers, as well as a detailed description of the Ca2+ handling system. Where possible, Markov models (see below) have been used to represent the molecular function and structure of ion channels.
The complete original paper reference is cited below:
A Computer Model of the Action Potential of the Mouse Ventricular Myocytes , Vladimir E. Bondarenko, Gyula P. Szigeti, Glenna C. L. Bett, Song-Jung Kim, and Randall L. Rasmusson, 2004, American Journal of Physiology A PDF version of the article is available to subscribers ahead of print on the American Journal of Physiology website.) PubMed ID: 15142845

Component membrane
  values: V = -82.4202 millivolt, Cm = 1 microF per cm2, Vmyo = 2.584e-05 microlitre, VJSR = 1.2e-07 microlitre, VNSR = 2.098e-06 microlitre, Vss = 1.485e-09 microlitre, Acap = 0.0001534 cm2, Ko = 5400 micromolar, Nao = 140000 micromolar, Cao = 1800 micromolar, R = 8.314 joule per mole kelvin, T = 298 kelvin, F = 96.5 coulomb per millimole
  d(V)/dtime = (-(i_CaL + i_pCa + i_NaCa + i_Cab + i_Na + i_Nab + i_NaK + i_Kto_f + i_Kto_s + i_K1 + i_Ks + i_Kur + i_Kss + i_Kr + i_ClCa + i_stim)) / Cm
Component calcium_concentration
  values: Cai = 0.115001 micromolar, Cass = 0.115001 micromolar, CaJSR = 1299.5 micromolar, CaNSR = 1299.5 micromolar, CMDN_tot = 50 micromolar, CSQN_tot = 15000 micromolar, Km_CMDN = 0.238 micromolar, Km_CSQN = 800 micromolar
  d(Cai)/dtime = Bi * (J_leak + J_xfer - (J_up + J_trpn + (i_Cab + i_pCa - 2 * i_NaCa) * Acap * Cm / (2 * Vmyo * F)))
  d(Cass)/dtime = Bss * (J_rel * VJSR / Vss - (J_xfer * Vmyo / Vss + i_CaL * Acap * Cm / (2 * Vss * F)))
  d(CaJSR)/dtime = BJSR * (J_tr - J_rel)
  d(CaNSR)/dtime = (J_up - J_leak) * Vmyo / VNSR - J_tr * VJSR / VNSR
  Bi = (1 + CMDN_tot * Km_CMDN / (Km_CMDN + Cai)^2)^(-1)
  Bss = (1 + CMDN_tot * Km_CMDN / (Km_CMDN + Cass)^2)^(-1)
  BJSR = (1 + CSQN_tot * Km_CSQN / (Km_CSQN + CaJSR)^2)^(-1)
Component calcium_fluxes
  values: k_plus_htrpn = 0.00237 per micromolar millisecond, k_minus_htrpn = 3.2e-05 per millisecond, k_plus_ltrpn = 0.0327 per micromolar millisecond, k_minus_ltrpn = 0.0196 per millisecond, P_RyR = 0, v1 = 4.5 per millisecond, tau_tr = 20 millisecond, v2 = 1.74e-05 per millisecond, tau_xfer = 8 millisecond, v3 = 0.45 micromolar per millisecond, Km_up = 0.5 micromolar
  J_rel = v1 * (P_O1 + P_O2) * (CaJSR - Cass) * P_RyR
  J_tr = (CaNSR - CaJSR) / tau_tr
  J_xfer = (Cass - Cai) / tau_xfer
  J_leak = v2 * (CaNSR - Cai)
  J_up = v3 * Cai^2 / (Km_up^2 + Cai^2)
  J_trpn = k_plus_htrpn * Cai * (HTRPN_tot - HTRPN_Ca) + k_plus_ltrpn * Cai * (LTRPN_tot - LTRPN_Ca) - (k_minus_htrpn * HTRPN_Ca + k_minus_ltrpn * LTRPN_Ca)
  d(P_RyR)/dtime = (-0.04) * P_RyR - 0.1 * i_CaL / i_CaL_max * exp((-(V - 5)^2) / 648)
Component calcium_buffering
  values: LTRPN_tot = 70 micromolar, HTRPN_tot = 140 micromolar, LTRPN_Ca = 11.2684 micromolar, HTRPN_Ca = 125.29 micromolar
  d(LTRPN_Ca)/dtime = k_plus_ltrpn * Cai * (LTRPN_tot - LTRPN_Ca) - k_minus_ltrpn * LTRPN_Ca
  d(HTRPN_Ca)/dtime = k_plus_htrpn * Cai * (HTRPN_tot - HTRPN_Ca) - k_minus_htrpn * HTRPN_Ca
Component ryanodine_receptors
  values: P_O1 = 1.49102e-05, P_O2 = 9.51726e-11, P_C2 = 0.00016774, k_plus_a = 0.006075 micromolar4 per millisecond, k_minus_a = 0.07125 per millisecond, k_plus_b = 0.00405 micromolar3 per millisecond, k_minus_b = 0.965 per millisecond, k_plus_c = 0.009 per millisecond, k_minus_c = 0.0008 per millisecond, m = 3, n = 4
  d(P_O1)/dtime = k_plus_a * Cass^n * P_C1 + k_minus_b * P_O2 + k_minus_c * P_C2 - (k_minus_a * P_O1 + k_plus_b * Cass^m * P_O1 + k_plus_c * P_O1)
  P_C1 = 1 - (P_C2 + P_O1 + P_O2)
  d(P_O2)/dtime = k_plus_b * Cass^m * P_O1 - k_minus_b * P_O2
  d(P_C2)/dtime = k_plus_c * P_O1 - k_minus_c * P_C2
Component L_type_calcium_current
  values: i_CaL_max = 7 picoA per picoF, E_CaL = 63 millivolt, g_CaL = 0.1729 milliS per microF, O = 9.30308e-19, C2 = 0.000124216, C3 = 5.78679e-09, C4 = 1.19816e-13, I1 = 4.97923e-19, I2 = 3.45847e-14, I3 = 1.85106e-14, Kpcb = 0.0005 per millisecond, Kpc_max = 0.23324 per millisecond, Kpc_half = 20 micromolar
  i_CaL = g_CaL * O * (V - E_CaL)
  d(O)/dtime = alpha * C4 + Kpcb * I1 + 0.001 * (alpha * I2 - Kpcf * O) - (4 * beta * O + gamma * O)
  C1 = 1 - (O + C2 + C2 + C3 + C4 + I1 + I2 + I3)
  d(C2)/dtime = 4 * alpha * C1 + 2 * beta * C3 - (beta * C2 + 3 * alpha * C2)
  d(C3)/dtime = 3 * alpha * C2 + 3 * beta * C4 - (2 * beta * C3 + 2 * alpha * C3)
  d(C4)/dtime = 2 * alpha * C3 + 4 * beta * O + 0.01 * (4 * Kpcb * beta * I1 - alpha * gamma * C4) + 0.002 * (4 * beta * I2 - Kpcf * C4) + 4 * beta * Kpcb * I3 - (3 * beta * C4 + alpha * C4 + gamma * Kpcf * C4)
  d(I1)/dtime = gamma * O + 0.001 * (alpha * I3 - Kpcf * I1) + 0.01 * (alpha * gamma * C4 - 4 * beta * Kpcf * I1) - Kpcb * I1
  d(I2)/dtime = 0.001 * (Kpcf * O - alpha * I2) + Kpcb * I3 + 0.002 * (Kpcf * C4 - 4 * beta * I2) - gamma * I2
  d(I3)/dtime = 0.001 * (Kpcf * I1 - alpha * I3) + gamma * I2 + gamma * Kpcf * C4 - (4 * beta * Kpcb * I3 + Kpcb * I3)
  alpha = 0.4 * exp((V + 12) / 10) * (1 + 0.7 * exp((-(V + 40)^2) / 10) - 0.75 * exp((-(V + 20)^2) / 400)) / (1 + 0.12 * exp((V + 12) / 10))
  beta = 0.05 * exp((-(V + 12)) / 13)
  gamma = Kpc_max * Cass / (Kpc_half + Cass)
  Kpcf = 13 * (1 - exp((-(V + 14.5)^2) / 100))
Component calcium_pump_current
  values: i_pCa_max = 1 picoA per picoF, Km_pCa = 0.5 micromolar
  i_pCa = i_pCa_max * Cai^2 / (Km_pCa^2 + Cai^2)
Component sodium_calcium_exchange_current
  values: k_NaCa = 292.8 picoA per picoF, K_mNa = 87500 micromolar, K_mCa = 1380 micromolar, k_sat = 0.1, eta = 0.35
  i_NaCa = k_NaCa * 1 / (K_mNa^3 + Nao^3) * 1 / (K_mCa + Cao) * 1 / (1 + k_sat * exp((eta - 1) * V * F / (R * T))) * (exp(eta * V * F / (R * T)) * Nai^3 * Cao - exp((eta - 1) * V * F / (R * T)) * Nao^3 * Cai)
Component calcium_background_current
  values: g_Cab = 0.000367 milliS per microF
  i_Cab = g_Cab * (V - E_CaN)
  E_CaN = R * T / (2 * F) * ln(Cao / Cai)
Component sodium_concentration
  values: Nai = 14237.1 micromolar
  d(Nai)/dtime = (-(i_Na + i_Nab + 3 * i_NaK + 3 * i_NaCa)) * Acap * Cm / (Vmyo * F)
Component fast_sodium_current
  values: g_Na = 13 milliS per microF, O_Na = 7.13483e-07, C_Na1 = 0.000279132, C_Na2 = 0.020752, I1_Na = 6.73345e-07, I2_Na = 1.55787e-09, IF_Na = 0.000153176, IC_Na2 = 0.0113879, IC_Na3 = 0.34278
  i_Na = g_Na * O_Na * (V - E_Na)
  E_Na = R * T / F * ln((0.9 * Nao + 0.1 * Ko) / (0.9 * Nai + 0.1 * Ki))
  C_Na3 = 1 - (O_Na + C_Na1 + C_Na2 + IF_Na + I1_Na + I2_Na + IC_Na2 + IC_Na3)
  d(C_Na2)/dtime = alpha_Na11 * C_Na3 + beta_Na12 * C_Na1 + alpha_Na3 * IC_Na2 - (beta_Na11 * C_Na2 + alpha_Na12 * C_Na2 + beta_Na3 * C_Na2)
  d(C_Na1)/dtime = alpha_Na12 * C_Na2 + beta_Na13 * O_Na + alpha_Na3 * IF_Na - (beta_Na12 * C_Na1 + alpha_Na13 * C_Na1 + beta_Na3 * C_Na1)
  d(O_Na)/dtime = alpha_Na13 * C_Na1 + beta_Na2 * IF_Na - (beta_Na13 * O_Na + alpha_Na2 * O_Na)
  d(IF_Na)/dtime = alpha_Na2 * O_Na + beta_Na3 * C_Na1 + beta_Na4 * I1_Na + alpha_Na12 * IC_Na2 - (beta_Na2 * IF_Na + alpha_Na3 * IF_Na + alpha_Na4 * IF_Na + beta_Na12 * IF_Na)
  d(I1_Na)/dtime = alpha_Na4 * IF_Na + beta_Na5 * I2_Na - (beta_Na4 * I1_Na + alpha_Na5 * I1_Na)
  d(I2_Na)/dtime = alpha_Na5 * I1_Na - beta_Na5 * I2_Na
  d(IC_Na2)/dtime = alpha_Na11 * IC_Na3 + beta_Na12 * IF_Na + beta_Na3 * IC_Na2 - (beta_Na11 * IC_Na2 + alpha_Na12 * IC_Na2 + alpha_Na3 * IC_Na2)
  d(IC_Na3)/dtime = beta_Na11 * IC_Na2 + beta_Na3 * C_Na3 - (alpha_Na11 * IC_Na3 + alpha_Na3 * IC_Na3)
  alpha_Na11 = 3.802 / (0.1027 * exp((-(V + 2.5)) / 17) + 0.2 * exp((-(V + 2.5)) / 150))
  alpha_Na12 = 3.802 / (0.1027 * exp((-(V + 2.5)) / 15) + 0.23 * exp((-(V + 2.5)) / 150))
  alpha_Na13 = 3.802 / (0.1027 * exp((-(V + 2.5)) / 12) + 0.25 * exp((-(V + 2.5)) / 150))
  beta_Na11 = 0.1917 * exp((-(V + 2.5)) / 20.3)
  beta_Na12 = 0.2 * exp((-(V - 2.5)) / 20.3)
  beta_Na13 = 0.22 * exp((-(V - 7.5)) / 20.3)
  alpha_Na3 = 7e-07 * exp((-(V + 7)) / 7.7)
  beta_Na3 = 0.0084 + 2e-05 * (V + 7)
  alpha_Na2 = 1 / (0.188495 * exp((-(V + 7)) / 16.6) + 0.393956)
  beta_Na2 = alpha_Na13 * alpha_Na2 * alpha_Na3 / (beta_Na13 * beta_Na3)
  alpha_Na4 = alpha_Na2 / 1000
  beta_Na4 = alpha_Na3
  alpha_Na5 = alpha_Na2 / 95000
  beta_Na5 = alpha_Na3 / 50
Component sodium_background_current
  values: g_Nab = 0.0026 milliS per microF
  i_Nab = g_Nab * (V - E_Na)
Component potassium_concentration
  values: Ki = 143720 micromolar
  d(Ki)/dtime = (-(i_Kto_f + i_Kto_s + i_K1 + i_Ks + i_Kss + i_Kur + i_Kr - 2 * i_NaK)) * Acap * Cm / (Vmyo * F)
Component fast_transient_outward_potassium_current
  values: g_Kto_f = 0.4067 milliS per microF, ato_f = 0.00265563, ito_f = 0.999977
  i_Kto_f = g_Kto_f * ato_f^3 * ito_f * (V - E_K)
  E_K = R * T / F * ln(Ko / Ki)
  d(ato_f)/dtime = alpha_a * (1 - ato_f) - beta_a * ato_f
  d(ito_f)/dtime = alpha_i * (1 - ito_f) - beta_i * ito_f
  alpha_a = 0.18064 * exp(0.03577 * (V + 30))
  beta_a = 0.3956 * exp((-0.06237) * (V + 30))
  alpha_i = 0.000152 * exp((-(V + 13.5)) / 7) / (0.0067083 * exp((-(V + 33.5)) / 7) + 1)
  beta_i = 0.00095 * exp((V + 33.5) / 7) / (0.051335 * exp((V + 33.5) / 7) + 1)
Component slow_transient_outward_potassium_current
  values: g_Kto_s = 0 milliS per microF, ato_s = 0.000417069, ito_s = 0.998543
  i_Kto_s = g_Kto_s * ato_s * ito_s * (V - E_K)
  d(ato_s)/dtime = (ass - ato_s) / tau_ta_s
  d(ito_s)/dtime = (iss - ito_s) / tau_ti_s
  ass = 1 / (1 + exp((-(V + 22.5)) / 7.7))
  iss = 1 / (1 + exp((V + 45.2) / 5.7))
  tau_ta_s = 0.493 * exp((-0.0629) * V) + 2.058
  tau_ti_s = 270 + 1050 / (1 + exp((V + 45.2) / 5.7))
Component time_independent_potassium_current
  i_K1 = 0.2938 * Ko / (Ko + 210) * (V - E_K) / (1 + exp(0.0896 * (V - E_K)))
Component slow_delayed_rectifier_potassium_current
  values: g_Ks = 0.00575 milliS per microF, nKs = 0.000262753
  i_Ks = g_Ks * nKs^2 * (V - E_K)
  d(nKs)/dtime = alpha_n * (1 - nKs) - beta_n * nKs
  alpha_n = 4.81333e-06 * (V + 26.5) * (1 - exp((-0.128) * (V + 26.5)))
  beta_n = 9.53333e-05 * exp((-0.038) * (V + 26.5))
Component ultra_rapidly_activating_delayed_rectifier_potassium_current
  values: g_Kur = 0.16 milliS per microF, aur = 0.000417069, iur = 0.998543
  i_Kur = g_Kur * aur * iur * (V - E_K)
  d(aur)/dtime = (ass - aur) / tau_aur
  d(iur)/dtime = (iss - iur) / tau_iur
  tau_aur = 0.493 * exp((-0.0629) * V) + 2.058
  tau_iur = 1200 - 170 / (1 + exp((V + 45.2) / 5.7))
Component non_inactivating_steady_state_potassium_current
  values: g_Kss = 0.05 milliS per microF, aKss = 0.000417069, iKss = 1
  i_Kss = g_Kss * aKss * iKss * (V - E_K)
  d(aKss)/dtime = (ass - aKss) / tau_Kss
  d(iKss)/dtime = 0
  tau_Kss = 39.3 * exp((-0.0862) * V) + 13.17
Component rapid_delayed_rectifier_potassium_current
  values: g_Kr = 0.078 milliS per microF, O_K = 0.000175298, C_K1 = 0.000992513, C_K2 = 0.000641229, I_K = 3.19129e-05, kb = 0.036778 per millisecond, kf = 0.023761 per millisecond
  i_Kr = g_Kr * O_K * (V - R * T / F * ln((0.98 * Ko + 0.02 * Nao) / (0.98 * Ki + 0.02 * Nai)))
  C_K0 = 1 - (C_K1 + C_K2 + O_K + I_K)
  d(C_K2)/dtime = kf * C_K1 + beta_a1 * O_K - (kb * C_K2 + alpha_a1 * C_K2)
  d(C_K1)/dtime = alpha_a0 * C_K0 + kb * C_K2 - (beta_a0 * C_K1 + kf * C_K1)
  d(O_K)/dtime = alpha_a1 * C_K2 + beta_i * I_K - (beta_a1 * O_K + alpha_i * O_K)
  d(I_K)/dtime = alpha_i * O_K - beta_i * I_K
  alpha_a0 = 0.022348 * exp(0.01176 * V)
  beta_a0 = 0.047002 * exp((-0.0631) * V)
  alpha_a1 = 0.013733 * exp(0.038198 * V)
  beta_a1 = 6.89e-05 * exp((-0.04178) * V)
  alpha_i = 0.090821 * exp(0.023391 * (V + 5))
  beta_i = 0.006497 * exp((-0.03268) * (V + 5))
Component sodium_potassium_pump_current
  values: i_NaK_max = 0.88 picoA per picoF, Km_Nai = 21000 micromolar, Km_Ko = 1500 micromolar
  i_NaK = i_NaK_max * f_NaK * 1 / (1 + (Km_Nai / Nai)^1.5) * Ko / (Ko + Km_Ko)
  f_NaK = 1 / (1 + 0.1245 * exp((-0.1) * V * F / (R * T)) + 0.0365 * sigma * exp((-V) * F / (R * T)))
  sigma = 1 / 7 * (exp(Nao / 67300) - 1)
Component calcium_activated_chloride_current
  values: g_ClCa = 10 milliS per microF, E_Cl = -40 millivolt, Km_Cl = 10 micromolar
  i_ClCa = g_ClCa * O_ClCa * Cai / (Cai + Km_Cl) * (V - E_Cl)
  O_ClCa = 0.2 / (1 + exp((-(V - 46.7)) / 7.8))
Component stimulus_protocol
  values: IstimStart = 10 millisecond, IstimEnd = 50000 millisecond, IstimAmplitude = -80 picoA per picoF, IstimPeriod = 200 millisecond, IstimPulseDuration = 0.5 millisecond
  Istim = {IstimAmplitude if time >= IstimStart and time <= IstimEnd and time - IstimStart - floor((time - IstimStart) / IstimPeriod) * IstimPeriod <= IstimPulseDuration; otherwise 0}